(9Z,12Z,15Z,18Z,21Z)-Tetracosaheptaenoyl-CoA (Homo sapiens): relations recorded in Recon X
Pathway Commons derived these pairs by rule from the database's reactions. Any PMIDs belong to those reactions, and may not test the pair.

(9Z,12Z,15Z,18Z,21Z)-Tetracosaheptaenoyl-CoA is produced from coenzyme A(4-) [PMID 15292367].
(9Z,12Z,15Z,18Z,21Z)-Tetracosaheptaenoyl-CoA is used to produce (6Z,9Z,12Z,15Z,18Z,21Z)-tetracosahexaenoyl-CoA; (7Z,10Z,13Z,16Z,19Z)-docosapentaenoyl-CoA; ATP(4-) [PMID 15292367]; acetyl-CoA(4-); coenzyme A(4-) [PMID 15292367]; hydrogen peroxide.
(9Z,12Z,15Z,18Z,21Z)-Tetracosaheptaenoyl-CoA reacts with (R)-carnitine; Diphosphate [PMID 15292367]; adenosine 5'-monophosphate [PMID 15292367]; coenzyme A(4-).